Pathway figure: Postulated targets of action of B2-adrenergic agonists in DOK7 patients
Paper: Effect of salbutamol on neuromuscular junction function and structure in a mouse model of DOK7 congenital myasthenia. Richard G Webster, et al. Hum Mol Genet. 2020 Aug 11;29(14):2325-2336. PMC7424765, F1
Automatic matches of the figure's words to Homo sapiens gene names (unchecked): LRP4, MUSK, DOK7

Caption: Postulated targets of action of β2-adrenergic agonists in DOK7 patients. DOK7 is part of the AChR clustering pathway. Simplified, DOK7 forms a dimer that interacts with and activates MUSK, and induces rapsyn-dependent AChR clustering, in cooperation with nerve-derived agrin (AGRN). This pathway is crucial for post-synaptic assembly. In DOK7 patients, the AChR clustering pathway and thereby post-synaptic assembly is impaired. The marked response of DOK7 patients to β2-adrenergic agonists suggests that β2-adrenergic agonists can compensate in some way for the impaired AChR clustering pathway (due to loss of DOK7 function). Thus, we hypothesize that β2-adrenergic agonists improve neurotransmission by stabilizing post-synaptic NMJ structure in DOK7 patients.
